# Canrenone (USAN)
KEGG drug D03363

[Properties]
  Formula: C22H28O3
  Exact mass: 340.2038
  Mol weight: 340.45

[Efficacy]
  Diuretic, Aldosterone antagonist

[Targets]
  NR3C2 (MR)

[Pathways of the targets]
  Aldosterone-regulated sodium reabsorption (hsa04960)

[Class]
  Cardiovascular agent
  DG03231  Antihypertensive
  DG01676  Aldosterone antagonist
  DG01885  Potassium-sparing diuretic

[Classification]
  Anatomical Therapeutic Chemical (ATC) classification > C CARDIOVASCULAR SYSTEM > C03 DIURETICS > C03D ALDOSTERONE ANTAGONISTS AND OTHER POTASSIUM-SPARING AGENTS > C03DA Aldosterone antagonists > C03DA03 Canrenone
  Drug groups > Cardiovascular agent > DG03231  Antihypertensive > DG01676  Aldosterone antagonist
  Drug groups > Cardiovascular agent > DG01885  Potassium-sparing diuretic
  Target-based classification of drugs > Nuclear receptors > Estrogen like receptors > 3-Ketosteroid receptor > NR3C2 (MR)

[Comment]
  Spironolactone derivative
  ATC code: C03DA03

[Cross-references]
  CAS: 976-71-6
  PubChem: 17397512
  LigandBox: D03363
  J-GLOBAL: J7.205B
